# Ethanolamine utilization protein EutP (eutP, b2461, UniProt P76556)

Organism: Escherichia coli K-12 MG1655
EC: 2.7.2.1
General function: ethanolamine catabolic process

## Gene Ontology
Function: ATP binding; ethanolamine catabolic process